SPO13 (SGD:S000001056)
GO-CAM causal activity model. Organism: Saccharomyces cerevisiae S288C.

Annotated activities:
- SPO13 acts in positive regulation of sister chromatid cohesion [mutant phenotype: PMID 12101125]
- SPO13 acts in protein localization to chromosome, centromeric region [mutant phenotype: PMID 16357219]
- SPO13 acts in meiotic sister chromatid cohesion [mutant phenotype: PMID 15620644]
- SPO13 has protein kinase activator activity; input CDC5 [direct assay: PMID 38413836]
Other statements:
- SPO13 (located in condensed chromosome, centromeric region) [direct assay: PMID 15620645]
- SPO13 (located in meiotic spindle) [direct assay: PMID 17493939]
- SPO13 (located in nucleus) [direct assay: PMID 12101125]